CSPG4 (chondroitin sulfate proteoglycan 4)
Signalling relations curated in SPIKE. Organism: Homo sapiens.

Interacts with: UBE2L6 (Y2H) [PMID 19549727]; ATF7IP (Y2H) [PMID 15231748]; CFTR [PMID 16901789]; UBE2E3 (Y2H) [PMID 14667819]; UBE2V1 (Y2H) [PMID 19549727]; UBE2D3 (Y2H) [PMID 14667819]; UBE2E1 (Y2H) [PMID 14667819]; UBE2D1 (Y2H) [PMID 19549727]; UBE2D2 (Y2H) [PMID 14667819]; FHOD1 (Y2H) [PMID 14667819]; GPANK1 (Y2H) [PMID 14667819]; UBE2Z (Y2H) [PMID 19549727]; UBE2D4 (Y2H) [PMID 19549727]